IVDD-associated molecular network and multitarget interactions of nutraceutical compounds integrating inflammatory signaling, ECM remodeling, and regulatory pathways
Integrated Molecular Docking and Network-Based Analysis Reveals Multitarget Interaction Patterns of Nutraceutical Compounds in Intervertebral Disc Degeneration. Ersin Guner, et al. Biomedicines. 2026 May;14(5). PMC13204500, F1

Schematic representation of IVDD-associated molecular network and multitarget interactions of nutraceutical compounds integrating inflammatory signaling, ECM remodeling, and regulatory pathways. Arrows indicate the direction of interactions and regulatory effects; upward arrows indicate activation or upregulation, whereas downward arrows indicate inhibition or downregulation

Possible Homo sapiens genes, matched automatically to the figure's text: NFKB1, IL6, TNF, STAT3, IL1B, NLRP3, MMP13, SIRT1, COL2A1, ACAN
